Pathway: L-isoleucine biosynthesis
Organism: Helicobacter pylori (strain P12)

Class: Amino-acid biosynthesis

Sub-pathway: L-isoleucine from 2-oxobutanoate
Step 2 of 4: Ketol-acid reductoisomerase (NADP(+)), gene ilvC (HPP12_1582), UniProt C0QMX0, EC 1.1.1.86
  (2R)-2,3-dihydroxy-3-methylbutanoate + NADP(+) = (2S)-2-acetolactate + NADPH + H(+) [RHEA:22068]
  (2R,3R)-2,3-dihydroxy-3-methylpentanoate + NADP(+) = (S)-2-ethyl-2-hydroxy-3-oxobutanoate + NADPH + H(+) [RHEA:13493]
  Cofactors: Mg(2+)
  Function: Involved in the biosynthesis of branched-chain amino acids (BCAA). Catalyzes an alkyl-migration followed by a ketol-acid reduction of (S)-2-acetolactate (S2AL) to yield (R)-2,3-dihydroxy-isovalerate. In the isomerase reaction, S2AL is rearranged via a Mg-dependent methyl migration to produce 3-hydroxy-3-methyl-2-ketobutyrate (HMKB). In the reductase reaction, this 2-ketoacid undergoes a metal-dependent reduction by NADPH to yield (R)-2,3-dihydroxy-isovalerate.
  Evidence for the pathway: by sequence model
